Reaction: 7,8-Dihydroneopterin 3'-triphosphate (MNXM1369356) + 3 H2O (WATER) = Dihydroneopterin (MNXM1371239) + 3 H(+) (MNXM1) + 3 phosphate (MNXM9)
Mass and charge balanced.
Compounds:
- 7,8-Dihydroneopterin 3'-triphosphate (MNXM1369356; seedM:cpd02978), C9H13N5O13P3, charge -3, SMILES NC1=NC(=O)C2=C(NCC(C(=O)[C@H](O)COP(=O)([O-])OP(=O)([O-])OP(=O)([O-])O)N2)N1
- H2O (WATER; mnx:WATER), H2O, charge 0, SMILES [H]O[H]
- Dihydroneopterin (MNXM1371239; seedM:cpd02961), C9H13N5O4, charge 0, SMILES NC1=NC(=O)C2=C(NCC(C(=O)[C@H](O)CO)N2)N1
- H(+) (MNXM1; mnx:PROTON), H, charge 1, SMILES [H+]
- phosphate (MNXM9; chebi:43474), HO4P, charge -2, SMILES [H]OP(=O)([O-])[O-]

The same reaction in each source database:
- ModelSEED: 3 H2O + 7,8-Dihydroneopterin 3'-triphosphate = 3 Phosphate + 2 H+ + Dihydroneopterin

Names: 2-Amino-4-hydroxy-6-(erythro-1,2,3-trihydroxypropyl) dihydropteridine triphosphate phosphohydrolase (alkaline optimum); 2-Amino-4-hydroxy-6-(erythro-1,2,3-trihydroxypropyl); R04620; alkaline phosphatase (Dihydroneopterin); dihydropteridine triphosphate phosphohydrolase (alkaline optimum); alkaline phosphatase
EC numbers: 3.1.3.1 (alkaline phosphatase)
Source identifiers: ModelSEED rxn03167
MetaNetX MNXR198177
